lupinate biosynthesis (MetaCyc pathway; reactions matched in BKMS-react)

1. O-acetyl-L-serine + zeatin = lupinate + acetate
   enzyme: zeatin 9-aminocarboxyethyltransferase (EC 2.5.1.50)
   note: natural substrates
   ids: KEGG R03133; MetaCyc BETA-9-CYTOKININ-ALANINE-SYNTHASE-RXN; BRENDA BR47540
Gene names in square brackets are Swiss-Prot proteins with that EC number.